Pathway: 7-cyano-7-deazaguanine biosynthesis
Organism: Bacillus cereus (strain ATCC 14579 / DSM 31 / CCUG 7414 / JCM 2152 / NBRC 15305 / NCIMB 9373 / NCTC 2599 / NRRL B-3711)

Class: Purine metabolism

Member: 7-cyano-7-deazaguanine synthase, gene queC (BC_1341), UniProt Q81G69, EC 6.3.4.20
  7-carboxy-7-carbaguanine + NH4(+) + 2 ATP => 7-cyano-7-carbaguanine + 2 AMP + 2 diphosphate + 2 H(+) [RHEA:27982]
  7-carboxy-7-carbaguanine + ATP + H(+) => 7-carboxyadenylyl-7-carbaguanine + diphosphate [RHEA:85175]
  7-carboxyadenylyl-7-carbaguanine + NH4(+) => 7-amido-7-carbaguanine + AMP + 2 H(+) [RHEA:85179]
  7-amido-7-carbaguanine + ATP => 7-iminomethyladenylyl-7-carbaguanine + diphosphate [RHEA:85183]
  7-iminomethyladenylyl-7-carbaguanine => 7-cyano-7-carbaguanine + AMP + H(+) [RHEA:85187]
  Cofactors: Zn(2+)
  Evidence for the pathway: by sequence model
Member: 7-carboxy-7-deazaguanine synthase, gene queE (BC_1343), UniProt Q81G67, EC 4.3.99.3
  6-carboxy-5,6,7,8-tetrahydropterin + H(+) = 7-carboxy-7-carbaguanine + NH4(+) [RHEA:27974]
  Cofactors: [4Fe-4S] cluster, S-adenosyl-L-methionine, Mg(2+)
  Evidence for the pathway: by sequence model
